MNXR206538: reaction in the MetaNetX namespace

Reaction: Prostaglandin PGE2 1-glyceryl ester (MNXM1560403) + H2O (WATER) = H(+) (MNXM1) + prostaglandin E2 (MNXM661) + glycerol (MNXM89612)
Mass and charge balanced.
Compounds:
- Prostaglandin PGE2 1-glyceryl ester (MNXM1560403; vmhM:CE5726), C23H38O7, charge 0, SMILES CCCCC[C@H](O)/C=C/[C@H]1[C@@H](O)CC(=O)[C@@H]1C/C=C/CCCC(=O)OC[C@H](O)CO
- H2O (WATER; mnx:WATER), H2O, charge 0, SMILES [H]O[H]
- H(+) (MNXM1; mnx:PROTON), H, charge 1, SMILES [H+]
- prostaglandin E2 (MNXM661; chebi:606564), C20H31O5, charge -1, SMILES CCCCC[C@H](O)/C=C/[C@H]1[C@H](O)CC(=O)[C@@H]1C/C=C\CCCC(=O)[O-]
- glycerol (MNXM89612; chebi:17754), C3H8O3, charge 0, SMILES OCC(O)CO

The same reaction in each source database:
- VMH RE2067C: Water + Prostaglandin PGE2 1-glyceryl ester => h + prostaglandin E2(1-) + Glycerol
